polymyxin A biosynthesis

Organisms with evidence: Paenibacillus polymyxa E681
Source: MetaCyc

Reaction steps:
1. L-leucine + 3 L-threonine + 6 L-2,4-diaminobutanoate + 6-methyloctanoyl-CoA + 10 ATP => polymyxin A + 11 H+ + 10 AMP + 10 diphosphate + coenzyme A (RXN-15242)
   enzyme: polymyxin A synthetase [Paenibacillus polymyxa E681], encoded by pmxB (B9TTF4) + pmxA (B9TTF3) + pmxE (B9TTF7)

Genes (3): pmxB, pmxA, pmxE

Identifier: PWY-7441
Pathway class: Antibiotic Biosynthesis
Expected taxonomic range: Paenibacillus
